(Gal)3 (GalNAc)1 (GlcNAc)2 (LFuc)1 (Neu5Ac)1
KEGG glycan G04801

## Properties
* Mass: 1551.4
* Composition: (Gal)3 (GalNAc)1 (GlcNAc)2 (LFuc)1 (Neu5Ac)1

## Cross-references
* CCSD
* GlyTouCan: G06523WI
* JCGGDB: JCGG-STR011211
